EC 4.2.2.B7: ALG1 (BRENDA)

Protein in Agrobacterium tumefaciens: Atu3025 (A9CEJ9) [Ochiai 2010, Ochiai 2006]
Substrates and products in Agrobacterium tumefaciens: alginate -> ? [Ochiai 2006]; Atu3025 releases monosaccharides specifically from alginate through a beta-elimination reaction [Ochiai 2006]; poly(alpha-(1,4)-L-guluronate) -> 4-deoxy-alpha-L-erythro-hex-4-enopyranuronic acid [Ochiai 2006]; poly(beta-(1,4)-D-mannuronate) -> 4-deoxy-alpha-L-erythro-hex-4-enopyranuronic acid [Ochiai 2006]; poly(beta-1,4-D-mannuronate/alpha-1,4-L-guluronate) -> 4-deoxy-alpha-L-erythro-hex-4-enopyranuronic acid + 4-deoxy-alpha-L-erythro-hex-4-enopyranuronic acid [Ochiai 2006]
Inhibitors (-) in Agrobacterium tumefaciens: galacturonic acid (1 mM, 93% inhibition) [Ochiai 2006]; glucuronic acid (1 mM, 38% inhibition) [Ochiai 2006]; Hg2+ (1 mM, 96% inhibition) [Ochiai 2006]; not inhibitory: Co2+, Mg2+, Mn2+, dithiothreitol, N-ethylmaleimide, 2-mercaptoethanol, iodoacetic acid, p-chloromercuribenzoate [Ochiai 2006]; Zn2+ (1 mM, 100% inhibition) [Ochiai 2006]
KM in Agrobacterium tumefaciens: 0.0094 mM for alginate (pH 7.5, 30°C) [Ochiai 2006]
Specific activity in Agrobacterium tumefaciens: 15.3 µmol/min/mg (substrate poly(alpha-(1,4)-L-guluronate), pH 7.5, 30°C) [Ochiai 2006]; 16.5 µmol/min/mg (substrate poly(beta-(1,4)-D-mannuronate), pH 7.5, 30°C) [Ochiai 2006]; 18 µmol/min/mg (substrate poly(beta-1,4-D-mannuronate/alpha-1,4-L-guluronate), pH 7.5, 30°C) [Ochiai 2006]
Expression in Agrobacterium tumefaciens: up-regulated (expression is induced by growth on low-molecular-weight alginate) [Ochiai 2006]
Variants in Agrobacterium tumefaciens: H351A (inactive) [Ochiai 2010]
Subunits in Agrobacterium tumefaciens: tetramer (4 * 88000, SDS-PAGE, 4 * 87871, calculated from sequence) [Ochiai 2006]
Molecular weight in Agrobacterium tumefaciens: 350000 Da (gel filtration) [Ochiai 2006]
pH optimum in Agrobacterium tumefaciens: 7.3 [Ochiai 2006]
Temperature optimum in Agrobacterium tumefaciens: 30 °C [Ochiai 2006]
Crystal structure in Agrobacterium tumefaciens: wild-type and mutant H531A, in complex with alginate trisaccharide, to 2.1 A and 2.99 A resolution, respectively. Residues H311 and Y365 act as the catalytic base and acid, respectively. A short alpha-helix in the central alpha/alpha-barrel domain and a conformational change at the interface between the central and C-terminal domains are essential for the exolytic mode of action [Ochiai 2010]
Cloning in Agrobacterium tumefaciens: expression in Escherichia coli [Ochiai 2006]
Names used in Agrobacterium tumefaciens: Atu 3025 [Ochiai 2010, Ochiai 2006]

Protein in Thalassotalea crassostreae: studied in [Wang 2018]
Substrates and products in Thalassotalea crassostreae: enzyme shows preference for poly(beta-(1,4)-D-mannuronate). The residual alginate fractions are enriched in guluronic acid [Wang 2018]; poly(alpha-(1,4)-L-guluronate) -> 4-deoxy-alpha-L-erythro-hex-4-enopyranuronic acid [Wang 2018]; poly(beta-(1,4)-D-mannuronate) -> 4-deoxy-alpha-L-erythro-hex-4-enopyranuronic acid + ? [Wang 2018]; poly(beta-(1,4)-D-mannuronate/alpha-(1,4)-L-guluronate) -> 4-deoxy-alpha-L-erythro-hex-4-enopyranuronic acid + 4-deoxy-alpha-L-erythro-hex-4-enopyranuronic acid [Wang 2018]
KM in Thalassotalea crassostreae: 9.2 mM for poly(beta-(1,4)-D-mannuronate) (pH 7.0, 30°C) [Wang 2018]; 23.9 mM for poly(beta-(1,4)-D-mannuronate/alpha-(1,4)-L-guluronate) (pH 7.0, 30°C) [Wang 2018]
kcat in Thalassotalea crassostreae: 25 s-1 for poly(beta-(1,4)-D-mannuronate) (pH 7.0, 30°C) [Wang 2018]; 41.7 s-1 for poly(beta-(1,4)-D-mannuronate/alpha-(1,4)-L-guluronate) (pH 7.0, 30°C) [Wang 2018]
Post-translational modification in Thalassotalea crassostreae: proteolytic modification (sequence contains a predicted signal peptide) [Wang 2018]
Subunits in Thalassotalea crassostreae: x * 80000, SDS-PAGE [Wang 2018]
pH optimum in Thalassotalea crassostreae: 7 [Wang 2018]
pH range in Thalassotalea crassostreae: 2 (20% residual activity) [Wang 2018]
Temperature optimum in Thalassotalea crassostreae: 40 °C [Wang 2018]
Temperature range in Thalassotalea crassostreae: 20-30 °C (about 85% of maximum activity) [Wang 2018]; 40 °C (rapid loss of activity above) [Wang 2018]
Crystal structure in Thalassotalea crassostreae: homology modeling of structure. Features around the active site indicate that Alg1 shows substrate preference for poly M units in the alginate molecule [Wang 2018]
Cloning in Thalassotalea crassostreae: expression in Escherichia coli [Wang 2018]
Application in Thalassotalea crassostreae: synthesis (production of highly pure 4-deoxy-L-erythro-5-hexoseulose uronic acid using 0.78 mg of TcAlg1 per ml substrate solution (2% w/v of sodium alginate) during 12 h, overall yield is 28%) [Wang 2018]
Names used in Thalassotalea crassostreae: ALG1 [Wang 2018]

Protein in Agrobacterium tumefaciens C58/ATCC 33970: Atu3025 (A9CEJ9) [Ochiai 2010, Ochiai 2006]
Substrates and products in Agrobacterium tumefaciens C58/ATCC 33970: alginate -> ? [Ochiai 2006]; Atu3025 releases monosaccharides specifically from alginate through a beta-elimination reaction [Ochiai 2006]; poly(alpha-(1,4)-L-guluronate) -> 4-deoxy-alpha-L-erythro-hex-4-enopyranuronic acid [Ochiai 2006]; poly(beta-(1,4)-D-mannuronate) -> 4-deoxy-alpha-L-erythro-hex-4-enopyranuronic acid [Ochiai 2006]; poly(beta-1,4-D-mannuronate/alpha-1,4-L-guluronate) -> 4-deoxy-alpha-L-erythro-hex-4-enopyranuronic acid + 4-deoxy-alpha-L-erythro-hex-4-enopyranuronic acid [Ochiai 2006]

References:
[Wang 2018] Wang, D.; Aarstad, O.A.; Li, J.; McKee, L.S.; Saetrom, G.I.; Vyas, A.; Srivastava, V.; Aachmann, F.L.; Bulone, V.; Hsieh, Y.S. Preparation of 4-deoxy-L-erythro-5-hexoseulose uronic acid (DEH) and guluronic acid rich alginate using a unique exo-alginate lyase from Thalassotalea crassostreae (2018), J. Agric. Food Chem., 66, 1435-1443 .
[Ochiai 2010] Ochiai, A.; Yamasaki, M.; Mikami, B.; Hashimoto, W.; Murata, K. Crystal structure of exotype alginate lyase Atu3025 from Agrobacterium tumefaciens (2010), J. Biol. Chem., 285, 24519-24528 .
[Ochiai 2006] Ochiai, A.; Hashimoto, W.; Murata, K. A biosystem for alginate metabolism in Agrobacterium tumefaciens strain C58 molecular identification of Atu3025 as an exotype family PL-15 alginate lyase (2006), Res. Microbiol., 157, 642-649 .